levanbiose
Rattus norvegicus, Comparative Toxicogenomics Database, MeSH C077708

Effects on cell and tissue processes:
- [methylmercuric chloride affects carbohydrate metabolic process] which results in increased abundance of levanbiose, in Feces (PMID 31918252)
